Pathway figure: Innate immune mechanisms of muscle damage in myositis
Paper: Idiopathic inflammatory myopathies: pathogenic mechanisms of muscle weakness. Sree Rayavarapu, et al. Skelet Muscle. 2013;3:13-13. PMC3681571, Figure 1
Possible Homo sapiens genes, matched automatically to the figure's text: PF4, CXCL9, CXCL11, CXCL10, TNFRSF1A, IL1R1, CXCL6, CXCL5, CXCL8, PPBP, TNF, TLR5, CXCL3, CCL22, NFKB1, IL1B, CXCL13, TLR2, CXCL12, CXCL1, TLR4, TLR9, CXCL2, TLR3, CXCL14, IL1A, IFNB1, TLR7, IFNA1, TLR1, TLR8, PDC, TLR10, TLR6

Caption: Innate immune mechanisms of muscle damage in myositis. Skeletal muscle undergoes continuous injury and repair in response to a variety of physiological (exercise) and pathological (infection) insults and releases damage-associated molecular patterns (DAMPs) from dead and damaged cells (Step 1). DAMPs initiate innate immune signaling by binding to surface or endogenous TLRs on various cells including skeletal muscle fiber, infiltrating macrophages (Mϕ), myeloid dendritic cells (mDCs), plasmacytoid DCs (pDCs), capillaries, and other cell types such as fibroblasts (Step 2) [-]. This innate signaling through TLR and other innate immune receptors induces the secretion of pro-inflammatory cytokines and chemokines [e.g., Type 1 interferons (IFN-α, IFN-β), TNF-α, IL-1, IL-12 and IFN-γ] into the microenvironment (Step 3). These cytokines and DAMPs bind to their respective receptors on muscle and capillaries [e.g., tumor necrosis factor receptor (TNFR), IL-1 receptor (IL-1R)] and exert downstream effects (Step 4) [-]. Cytokines and/or chemokines directly cause damage to capillaries and hypoxia in the affected muscle. Cytokines such as TNF-α can directly induce cell death of muscle cells, while NF-kB is known to block MyoD and inhibit formation of the new muscle fibers [-]. Thus this pathway not only effectively enhances the death of existing muscle fibers but also inhibits formation of new muscle fibers leading to the loss of skeletal muscle mass and weakness in these disorders.
